Tenm4+Flrt3
Organism: Mus musculus

Receptors in cell-cell communication lists:
Adgrl1 (Adhesion G protein-coupled receptor L1): listed by CellChatDB v2; ADGRL signalling; cell-cell contact; PMID 25728924, 34022279, 27091502, 35907405